One subsystem of iECSF_1327, a genome-scale metabolic model of Escherichia coli SE15: 384 reactions.

Boundary reactions, extracellular space, leaves the system: AMP; L-Arabinose; Arbutin; Aerobactin minus Fe3; Sn-Glycero-3-phosphocholine; N-Acetyl-D-glucosamine(anhydrous)N-Acetylmuramic acid; Aerobactin; L-Arginine; L-Ascorbate; L-Asparagine; Arsenite; Allantoin; (R)-Propane-1,2-diol; L-Aspartate; Biotin; Butyrate (n-C4:0); Butanesulfonate; (S)-Propane-1,2-diol; Sn-Glycero-3-phosphoethanolamine; 1,4-alpha-D-glucan; 1,5-Diaminopentane; Cobinamide; Cadmium; Cys Gly; Choline; N,N'-diacetylchitobiose; Citrate; Chloramphenicol; CMP; 2',3'-Cyclic AMP; 2',3'-Cyclic CMP; 2',3'-Cyclic GMP; 2',3'-Cyclic UMP; 2,3-diaminopropionate; Meso-2,6-Diaminoheptanedioate; 2-Dehydro-3-deoxy-D-gluconate; 3,4-Dihydroxyphenylacetaldehyde; 3 AMP; 3 CMP; Guanosine 3 phosphate; 3-hydroxycinnamic acid; 3-Hydroxypropanoate; 3-(3-hydroxy-phenyl)propionate; 3 UMP; Core oligosaccharide lipid A; Core oligosaccharide lipid A diphosphate; Coprogen; Coprogen unloaded (no Fe(III)); L-Carnitine; D-Carnitine; 4-Aminobutanoate; 4-Hydroxyphenylacetaldehyde; Cytosine; Glycerophosphoglycerol; Cu+; Hydrogen cyanide; Cyanate; 5-Dehydro-D-gluconate; 5-Methylthio-D-ribose; L-alanine-D-glutamate; L-alanine-D-glutamate-meso-2,6-diaminoheptanedioate; L-alanine-D-glutamate-meso-2,6-diaminoheptanedioate-D-alanine; L-alanine-L-glutamate; Acetate; Acetoacetate; Acetaldehyde; N-Acetyl-D-galactosamine; D-Cysteine; L-Cysteine; Cytidine; Deoxyadenosine; DAMP; Decanoate (n-C10:0); DCMP; Deoxycytidine; Dodecanoate (n-C12:0); N-Acetyl-D-galactosamine 1-phosphate; N-Acetyl-D-glucosamine; N-Acetyl-D-glucosamine 1-phosphate; N-Acetyl-D-mannosamine; DGMP; Deoxyguanosine; N-Acetylmuramate; Sn-Glycero-3-phospho-1-inositol; N-Acetylneuraminate; 4-Amino-4-deoxy-L-arabinose modified core oligosaccharide lipid A; O-Acetyl-L-serine; Dihydroxyacetone; DIMP C10H12N4O7P; Deoxyinosine; Dimethyl sulfide; Glycerophosphoserine; Dimethyl sulfoxide; Adenine; Adenosine; Adenosylcobalamin; Silver; Agmatine; 2-Oxoglutarate; Dopamine; Doxorubicin; DTMP; DUMP; Deoxyuridine; (enterobacterial common antigen)x4 core oligosaccharide lipid A; Phosphoethanolamine KDO(2)-lipid (A); Beta-Alanine; D-Alanine; L-Alanine; Enterochelin; D-Alanyl-D-alanine; Ethanolamine; D-Glucose 6-phosphate; Ethanesulfonate; Ethanol; D-Fructose 6-phosphate; D-Allose; Formaldehyde; D-Galactose; Beta D-Galactose; Alpha-D-Galactose 1-phosphate; Fe(III)dicitrate; Ferric 2,3-dihydroxybenzoylserine; Fe(III)hydroxamate; D-Galactarate; Fe(III)hydoxamate, unloaded; Melibiose; Methanol; Ferrichrome; D-Galactonate; Ferrichrome minus Fe(III); Fe-enterobactin; Generic ferrioxamine-Fe-III; Ferroxamine minus Fe(3); Formate; D-Methionine; L-Methionine; L-methionine-R-sulfoxide; L-Methionine Sulfoxide; Minocycline; Myo-Inositol hexakisphosphate; S-Methyl-L-methionine; D-Fructose; Fructoselysine; D-Fructuronate; L-Fucose; Fumarate; D-Mannitol; Fusidic acid; Methanesulfonate.

Boundary reactions, extracellular space, leaves the system: L-Galactonate; Nitrous oxide; D-Glucose 1-phosphate; Nicotinate; Galactitol; L-Tryptophan; NMN; D-Galacturonate; Nitric oxide; Nitrite; Nitrate; D-Glucosamine; Novobiocin; (O16 antigen)x4 core oligosaccharide lipid A; Superoxide anion; Thiosulfate; Octadecanoate (n-C18:0); D-Glucosamine 6-phosphate; Octadecenoate (n-C18:1); Octanoate (n-C8:0); Tetradecanoate (n-C14:0); Tetradecenoate (n-C14:1); Tetracycline; Ornithine; Orotate; Tyramine; Gamma-butyrobetaine; L-Tyrosine; Phenylacetaldehyde; Phenethylamine; Phosphotyrosine; UDP-N-acetyl-D-glucosamine; L-Phenylalanine; GDP; Protoheme; (R)-Pantothenate; UDP-N-acetyl-D-galactosamine; UDPglucose; UDPgalactose; UDP-D-glucuronate; Propionate (n-C3:0); Propanal; UMP; Uracil; Urea; Uridine; L-Valine; Xanthine; Phenylpropanoate; Phosphonate; L-Proline; L-Prolinylglycine; Psicoselysine; O-Phospho-L-serine; Putrescine; Xanthosine 5'-phosphate; Xanthosine; D-Xylose; L-Xylulose; Pyridoxamine; Pyridoxal; Pyridoxine; Pyruvate; D-Gluconate; Quinate; Alpha-D-Ribose 5-phosphate; Rifampin; D-Ribose; L-Rhamnose; D-Glucarate; D-Sorbitol; D-Serine; L-Serine; Shikimate; Sulfur dioxide; Sulfite; Spermidine; Succinate; Sucrose; Sulfoacetate; D-Glucuronate; D-tartrate; L-tartrate; Taurine; Thiocyanate; Thiamin; L-Threonine; L-Threonine O-3-phosphate; Thymine; Thymidine; Trimethylamine; D-Glucuronate 1-phosphate; Trimethylamine N-oxide; Trehalose; L-Glutamine; L-Glutamate; Glycine; D-Glyceraldehyde; Glycine betaine; Glycerol; (R)-Glycerate; Glycerol 2-phosphate; Glycerol 3-phosphate; Glycolate; GMP; Guanosine; Oxidized glutathione; Reduced glutathione; GTP; Guanine; Hydrogen; Hydrogen peroxide; Hydrogen sulfide; Hepta-acylated core oligosaccharide lipid A (E. coli); Hepta-acylated KDO(2)-lipid (A); Hexadecanoate (n-C16:0); Hexadecenoate (n-C16:1); Mercury charged 2; L-Histidine; L-Homoserine; Hexanoate (n-C6:0); Hypoxanthine; L-Idonate; L-Isoleucine; IMP; Indole; Myo-Inositol; Inosine; Isethionic acid; KDO(2)-lipid IV(A); D-Lactate; L-Lactate; Lactose; L-Leucine; KDO(2)-lipid (A); Cold adapted KDO(2)-lipid (A); Lipoate; L-Lysine; L-Lyxose; D-Malate; L-Malate; Maltose; Maltohexaose; Maltopentaose; Maltotriose; Maltotetraose; D-Mannose; D-Mannose 6-phosphate; 2(alpha-D-Mannosyl)-D-glycerate; Ferrioxamine-B-fe.

Boundary reactions, extracellular space, leaves the system: Salmochelin-S4-Fe-III; 4-Hydroxyphenylacetate; 4-Aminobenzoate; Cis-Aconitate; Ferrioxamine-B; Tricarballylate; Trithionate; 4-Hydroxy-L-threonine; Ferrioxamine-E-fe; Ferrioxamine-E; Phosphoenolpyruvate; 2-3-dihydroxybenzoylserine trimer; D-Glycerate 2-phosphate; Tetrathionate; Salmochelin-S4; D-Tagatose; Oxaloacetate; Formamide; Membrane LPS mixture; Salmochelin-SX; 2-Aminoethylphosphonate; Salmochelin-S2-Fe-III; Isocitrate; O-antigen-x20-core-oligosaccharide-lipid-A; L Cystine; 2-3-dihydroxybenzoylserine trimer-Fe-III; Deoxyribose; Residual-atoms-of-reaction-DMBZIDSYN; Diacetyl C4H6O2; Salmochelin-S2; N Ribosylnicotinamide; Cellobiose; Aminoimidazole-riboside; 1-deoxy-D-xylulose; R R 2 3 Butanediol C4H10O2; 3-Phospho-D-glycerate; 1,3-Propanediol; Ribitol; Undecaprenyl diphosphate galactose-rhamnose-mannose-abequose; Ferrioxamine-G-fe; Undecaprenyl diphosphate galactose-rhamnose-mannose-abequose-acetyl; Benzoate; L-gulonate; Ferrioxamine-G; D-Arabitol; Iron; KO-KDO-LIPID A; 3 Hydroxyphenylacetic acid; 4 Hydroxyphenylacetic acid; 3 Nitrotyramine; 6 Aminopenicillanic acid; Penicillin G; Phenylacetic acid; Salicin; D Galactosamine; Raffinose; O6 antigen x4 core oligosaccharide lipid A; D Arabinose.

Boundary reactions, extracellular space, both ways: Calcium; Cob(I)alamin; Chloride; CO2; Co2+; Copper; Fe2+; Iron (Fe3+); Magnesium; Manganese; Molybdate; Sodium; Ammonium; Nickel; O2; Tungstate; Phosphate; D-Glucose; Zinc; Selenate; Selenite; Sulfate; H+; H2O; Potassium.

Boundary reactions, extracellular space, closed by default: Chitobiose.

Subsystem: Extracellular exchange